Pathway figure: Virus-induced NFKB signaling by NEMO coiled coil mimics
Paper: Modulation of virus-induced NF-κB signaling by NEMO coiled coil mimics. Jouliana Sadek, et al. Nat Commun. 2020;11:1786. PMC7156456, F1
Candidate Homo sapiens genes, from OCR of the figure and alias matching: IKBKG, CHUK, IKBKB, NFKB1, NFKB2, REL, RELA, RELB, SMN1, HLX, C1QB, C1R, C1QA, C1QC, C1S

Caption: a Binding of vFLIP, a viral oncoprotein, to NEMO activates NF-κB signaling. NEMO adopts a helical coiled coil motif to bind to vFLIP (PDB Code 3CL3). We explored small molecule libraries, stabilized α-helices, and crosslinked helix dimers (CHDs) to inhibit NEMO–vFLIP complex formation. Potent inhibition required a CHD motif that captured critical contacts from both helices of NEMO coiled coil. b Cartoon depicts various binding partners of NEMO responsible for activating and repressing NF-κB. vFLIP shown here in green binds the second helical domain (HLX2) downstream of the IKKα/β binding region.
